Organism: not recorded

## Reactions catalysed
6-Methylpretetramide + 2 NADPH + 2 Hydrogen Ion + 2 Oxygen <=> 4-Keto-anhydrotetracycline + 2 NADPH + 2 Water

Enzyme or complex: Oxygenase (B6264_18580, UniProt A0A1E7MYP0)